DNAJC8: innate immunity interactions
Curated in InnateDB. Organism: Homo sapiens.

- APP physically associates with DNAJC8 (physical association). protein array, PMID 21832049